Ortholog: solabiose phosphorylase
KEGG ortholog K25919
EC: 2.4.1.389

Functional classification
  KEGG Orthology (KO) > Not Included in Pathway or Brite > Unclassified: metabolism > Enzymes with EC numbers
  Enzymes > 2. Transferases > 2.4  Glycosyltransferases > 2.4.1  Hexosyltransferases > 2.4.1.389  solabiose phosphorylase

Cross-references
  COG: COG3459
  CAZy: GH94

References
  Saburi W et al. Discovery of solabiose phosphorylase and its application for enzymatic synthesis of solabiose from sucrose and lactose. Sci Rep 12:259 (2022) PMID:34997180
